Organism: Fusarium commune F23a
Core enzymes: PKS-NRPS

Genes, in cluster order
- smbA (Fuscom__000660; Fuscom_:cds.g660.t1; 3932 aa, -): polyketide synthase-nonribosomal peptide synthetase SmbA
- smbB (Fuscom__000661; Fuscom_:cds.g661.t1; 365 aa, +): trans-acting enoylreductase SmbB
- smbC (Fuscom__000662; Fuscom_:cds.g662.t1; 507 aa, +): cytochrome P450 monooxygenase SmbC
- smbD (327 aa, -): short-chain dehydrogenase/reductase SmbD
- smbE (Fuscom__000663; Fuscom_:cds.g663.t1; 535 aa, +): cytochrome P450 monooxygenase SmbE
- smbF (Fuscom__000664; Fuscom_:cds.g664.t1; 503 aa, -): cytochrome P450 monooxygenase SmbF
- smbG (Fuscom__000665; Fuscom_:cds.g665.t1; 310 aa, +): methyltransferase SmbG

References: PMID 34581588, doi:10.1021/acs.orglett.1c02836

The cluster makes (-)-sambutoxin (FunBGCs FBGC00559).